A biochemical reaction

[Equation]
(R)-2-Hydroxyisocaproyl-CoA <=> Isocaprenoyl-CoA + H2O

[Compounds]
* H2O (C00001, H2O)
* (R)-2-Hydroxyisocaproyl-CoA (C21089, C27H46N7O18P3S)
* Isocaprenoyl-CoA (C21090, C27H44N7O17P3S)

[Substrate-product pairs]
* (R)-2-Hydroxyisocaproyl-CoA / Isocaprenoyl-CoA (RC03344)

Name of this reaction: (R)-2-hydroxy-4-methylpentanoyl-CoA hydro-lyase
KEGG reaction R11076

[Enzymes]
* (R)-2-hydroxyisocaproyl-CoA dehydratase (EC 4.2.1.157)

[Cross-references]
* RHEA: 46927
